L-phenylalanine degradation in Zymoseptoria tritici (Speckled leaf blotch fungus) (Septoria tritici)

Class: Amino-acid degradation

Sub-pathway: acetoacetate and fumarate from L-phenylalanine
Step 3 of 6: 4-hydroxyphenylpyruvate dioxygenase, gene HPPD, UniProt O42764, EC 1.13.11.27
  3-(4-hydroxyphenyl)pyruvate + O2 = homogentisate + CO2 [RHEA:16189]
  Cofactors: Fe cation
